MNXR206385: reaction in the MetaNetX namespace

Reaction: (9E)-tetradecenoic acid (MNXM1364443) + 2-(7Z-tetradecenoyl)-sn-glycero-3-phosphate(2-) (MNXM1413270) = 1,2-di-(7Z-tetradecenoyl)-sn-glycero-3-phosphate(2-) (MNXM1413264) + H2O (WATER)
Mass and charge balanced.
Compounds:
- (9E)-tetradecenoic acid (MNXM1364443; chebi:131381), C14H26O2, charge 0, SMILES CCCC/C=C/CCCCCCCC(=O)O
- 2-(7Z-tetradecenoyl)-sn-glycero-3-phosphate(2-) (MNXM1413270; chebi:234302), C17H31O7P, charge -2, SMILES CCCCCC/C=C\CCCCCC(=O)O[C@H](CO)COP(=O)([O-])[O-]
- 1,2-di-(7Z-tetradecenoyl)-sn-glycero-3-phosphate(2-) (MNXM1413264; chebi:234292), C31H55O8P, charge -2, SMILES CCCCCC/C=C\CCCCCC(=O)OC[C@H](COP(=O)([O-])[O-])OC(=O)CCCCC/C=C\CCCCCC
- H2O (WATER; mnx:WATER), H2O, charge 0, SMILES [H]O[H]

The same reaction in each source database:
- VMH PLIPA1A141: Water + 1,2-ditetradec-7-enoyl-sn-glycerol 3-phosphate => tetradecenoate (n-C14:1) + 2-tetradec-7-enoyl-sn-glycerol 3-phosphate
